Reaction: (-)-Ureidoglycolate <-> Urea + Glyoxylate (SABIO-RK)

Burkholderia cepacia: allantoicase (EC 3.5.3.4), alc (Q39F96). Source: Catalysis, stereochemistry, and inhibition of ureidoglycolate lyase (PMID 14506266).
  (-)-Ureidoglycolate => Urea + Glyoxylate; rate law Michaelis-Menten; pH 7, 30 °C; Km((-)-Ureidoglycolate) 0.00055 ± 2e-05 M, Vmax 0.28 ± 0.003333 mol s^-1 g^-1, Vmax/Km((-)-Ureidoglycolate) 0.0005 l g^-1 s^-1
  (-)-Ureidoglycolate => Glyoxylate + Urea; inhibited by (S)-Benzoyl-alpha-hydroxyglycine; rate law Competitive inhibition; pH 7, 30 °C; Ki((S)-Benzoyl-alpha-hydroxyglycine) 0.01 ± 0.002 M
Burkholderia cepacia: ureidoglycolate lyase (EC 4.3.2.3), Bcep18194_B0137 (Q39BA7). Source: Catalysis, stereochemistry, and inhibition of ureidoglycolate lyase (PMID 14506266).
  (-)-Ureidoglycolate => Urea + Glyoxylate; rate law Michaelis-Menten; pH 7, 30 °C; Vmax 0.003 ± 1.667e-05 mol s^-1 g^-1, Vmax/Km((-)-Ureidoglycolate) 0.006 l g^-1 s^-1, Km((-)-Ureidoglycolate) 0.0005 ± 1e-05 M
  (-)-Ureidoglycolate => Glyoxylate + Urea; inhibited by (S)-Benzoyl-alpha-hydroxyglycine; rate law Competitive inhibition; pH 7, 30 °C; Ki((S)-Benzoyl-alpha-hydroxyglycine) 6e-05 ± 6e-06 M
  (-)-Ureidoglycolate => Glyoxylate + Urea; inhibited by Benzoylpyruvate; rate law Competitive inhibition; pH 7, 30 °C; Ki(Benzoylpyruvate) 2.2e-09 ± 2e-10 M
  (-)-Ureidoglycolate => Glyoxylate + Urea; inhibited by Acetopyruvate; rate law Competitive inhibition; pH 7, 30 °C; Ki(Acetopyruvate) 5.6e-07 ± 4e-08 M
  (-)-Ureidoglycolate => Urea + Glyoxylate; inhibited by N-Ac-Phe-pyruvate; rate law Competitive inhibition; pH 7, 30 °C; Ki(N-Ac-Phe-pyruvate) 1.2e-06 ± 6e-08 M
  (-)-Ureidoglycolate => Glyoxylate + Urea; inhibited by Maleamate; rate law Competitive inhibition; pH 7, 30 °C; Ki(Maleamate) 0.0116 ± 0.0008 M
Cicer arietinum: ureidoglycolate lyase (EC 4.3.2.3).
  (-)-Ureidoglycolate => Glyoxylate + Urea; rate law Michaelis-Menten; pH 7.8, 30 °C; concentration((-)-Ureidoglycolate) 0 to 0.0025 M, Km((-)-Ureidoglycolate) 6e-06 M
Cicer arietinum: ureidoglycolate lyase (EC 4.3.2.3). Source: Urea is a product of ureidoglycolate degradation in chickpea. Purification and characterization of the ureidoglycolate urea-lyase (PMID 11161040).
  (-)-Ureidoglycolate => Glyoxylate + Urea; tissue pod; rate law Michaelis-Menten; pH 7.8, 30 °C; Km((-)-Ureidoglycolate) 1e-05 M, concentration((-)-Ureidoglycolate) 0 to 0.0025 M
Phaseolus vulgaris: ureidoglycolate lyase (EC 4.3.2.3). Source: Degradation of ureidoglycolate in French bean (Phaseolus vulgaris) is catalysed by a ubiquitous ureidoglycolate urea-lyase (PMID 16333637).
  (-)-Ureidoglycolate => Urea + Glyoxylate; tissue fruit; cofactor Mn2+, Asparagine; rate law Michaelis-Menten; pH 7.8, 30 °C; specific enz. activity 7.333e-05 mol s^-1 g^-1, concentration(Asparagine) 0.01 M, concentration(Mn2+) 0.0005 M, Km((-)-Ureidoglycolate) 0.0039 M, kcat 0.01758 s^-1